PKA catalytic subunit [cytosol]
Signalling relations curated in SPIKE. Organism: Homo sapiens.
PKA catalytic subunit [cytosol]

Family with members: PRKACA, PRKACB, PRKACG
Member of: PKA (PRKA) (complex); PKA/PKA like catalytic (family)
Downstream: PKA catalytic subunit [cytosol] activates (+) MLXIPL by phosphorylation. In its active (unphosphorylated) form, ChREBP (Carbohydrate Response Element Binding Protein) binds so-called ChRE (Carbohydrate Response Element) DNA sequence motifs found upstream of several genes involved in glucose utilization and lipid synthesis, activating transcription of these genes.  Phosphorylation of ChREBP at threonine residue 666 by PKA (protein kinase A) blocks this binding activity, and thus has the effect of down-regulating expression of the target genes. ChREBP phosphorylation can be reversed by the action of protein phosphatase 2A (PP2A).Generated from reactome catalysis cAMP_dependent_protein_kinase_activity_of_PKA_catalytic_subunit__nucleoplasm_ and reaction Phosphorylation of ChREBP at Thr(666) by PKA [Sakiyama 2008, PMID 18606808]
Downstream: PKA catalytic subunit [cytosol] activates (+) PFKFB1 by phosphorylation. Activated PKA (protein kinase A) phosphorylates serine 36 of the bifunctional 6-Phosphofructo-2-kinase /Fructose-2,6-bisphosphatase (PF2K-Pase) enzyme. This phosphorylation inhibits the enzyme's phosphofructokinase (PFK-2) activity while activating its phosphatase activity. As a result, cytosolic levels of Fructose-2,6-bisphosphate (F-2,6-P2) are reduced. F-2,6-P2 in turn is a key positive regulator of the committed step of  glycolysis, so the net effect of this phosphorylation event is a reduced rate of glycolysis.Generated from reactome catalysis cAMP_dependent_protein_kinase_activity_of_PKA_catalytic_subunit__cytosol_1 and reaction Phosphorylation of PF2K-Pase by PKA catalytic subunit [Furuya, E 1982, PMID 6281764]